Organism: Acetivibrio thermocellus (strain ATCC 27405 / DSM 1237 / JCM 9322 / NBRC 103400 / NCIMB 10682 / NRRL B-4536 / VPI 7372) (Clostridium thermocellum)

Sub-pathway: 5-amino-1-(5-phospho-D-ribosyl)imidazole from N(2)-formyl-N(1)-(5-phospho-D-ribosyl)glycinamide
Step 2 of 2: Phosphoribosylformylglycinamidine cyclo-ligase, gene purM (Cthe_1248), UniProt A3DEV1, EC 6.3.3.1
  2-formamido-N(1)-(5-O-phospho-beta-D-ribosyl)acetamidine + ATP = 5-amino-1-(5-phospho-beta-D-ribosyl)imidazole + ADP + phosphate + H(+) [RHEA:23032]
  Location: Cytoplasm
  Evidence for the pathway: by sequence model

Sub-pathway: 5-formamido-1-(5-phospho-D-ribosyl)imidazole-4-carboxamide from 5-amino-1-(5-phospho-D-ribosyl)imidazole-4-carboxamide (10-formyl THF route)
Step 1 of 1: Bifunctional purine biosynthesis protein PurH, gene purH (Cthe_1246), UniProt A3DEU9, EC 2.1.2.3, 3.5.4.10
  (6R)-10-formyltetrahydrofolate + 5-amino-1-(5-phospho-beta-D-ribosyl)imidazole-4-carboxamide = 5-formamido-1-(5-phospho-D-ribosyl)imidazole-4-carboxamide + (6S)-5,6,7,8-tetrahydrofolate [RHEA:22192]
  IMP + H2O = 5-formamido-1-(5-phospho-D-ribosyl)imidazole-4-carboxamide [RHEA:18445]
  Evidence for the pathway: by sequence model

Sub-pathway: IMP from 5-formamido-1-(5-phospho-D-ribosyl)imidazole-4-carboxamide
Step 1 of 1: Bifunctional purine biosynthesis protein PurH, gene purH (Cthe_1246), UniProt A3DEU9, EC 2.1.2.3, 3.5.4.10
  (6R)-10-formyltetrahydrofolate + 5-amino-1-(5-phospho-beta-D-ribosyl)imidazole-4-carboxamide = 5-formamido-1-(5-phospho-D-ribosyl)imidazole-4-carboxamide + (6S)-5,6,7,8-tetrahydrofolate [RHEA:22192]
  IMP + H2O = 5-formamido-1-(5-phospho-D-ribosyl)imidazole-4-carboxamide [RHEA:18445]
  Evidence for the pathway: by sequence model

Pathway: IMP biosynthesis via de novo pathway (purine metabolism) in Acetivibrio thermocellus (strain ATCC 27405 / DSM 1237 / JCM 9322 / NBRC 103400 / NCIMB 10682 / NRRL B-4536 / VPI 7372) (Clostridium thermocellum).
